ModelSEED biochemistry: compounds

Sulfamethoxazole sodium (cpd17818): formula C10H11N3NaO3S, charge -1; SMILES Cc1conc1[N-]S(=O)(=O)c1ccc(N)cc1.[NaH]; InChIKey HNYWPNAAJSBGMN-UHFFFAOYSA-N; KEGG C17718
Tenitramine (cpd17819): formula C10H20N6O12, charge 0; SMILES O=[N+]([O-])OCCN(CCO[N+](=O)[O-])CCN(CCO[N+](=O)[O-])CCO[N+](=O)[O-]; InChIKey DLDKCSIJFIPYRK-UHFFFAOYSA-N; KEGG C17719
Difenpiramide (cpd17820): formula C19H16N2O, charge 0; SMILES O=C(Cc1ccc(-c2ccccc2)cc1)Nc1ccccn1; InChIKey PWHROYKAGRUWDQ-UHFFFAOYSA-N; synonyms 2-(biphenyl-4-yl)-N-(pyridin-2-yl)acetamide; 2-Biphenylyl-N-pyridylacetamide; Diphenpyramide; N-2-Pyridinyl-(1,1'-biphenyl)-4-acetamide; N-Pyridin-2-yl(1,1'-biphenyl)-4-acetamide; KEGG C17720; MetaCyc CPD-25072
Vinyl ether (cpd17821): formula C4H6O, charge 0; SMILES C=COC=C; InChIKey QYKIQEUNHZKYBP-UHFFFAOYSA-N; KEGG C17721
Narcobarbital (cpd17822): formula C11H15BrN2O3, charge 0; SMILES C=C(Br)CC1(C(C)C)C(=O)NC(=O)N(C)C1=O; InChIKey WGMASVSHOSNKMF-UHFFFAOYSA-N; KEGG C17722
Metabutethamine (cpd17823): formula C13H21N2O2, charge 1; SMILES CC(C)C[NH2+]CCOC(=O)c1cccc(N)c1; InChIKey BXMFKNRZTLNAFY-UHFFFAOYSA-O; KEGG C17723
Ethadione (cpd17824): formula C7H11NO3, charge 0; SMILES CCN1C(=O)OC(C)(C)C1=O; InChIKey SIGSNYAYBSJATD-UHFFFAOYSA-N; KEGG C17724
Heptabarbital (cpd17825): formula C13H18N2O3, charge 0; SMILES CCC1(C2=CCCCCC2)C(=O)NC(=O)NC1=O; InChIKey PAZQYDJGLKSCSI-UHFFFAOYSA-N; KEGG C17725
omega-Muricholate (cpd17827): formula C24H39O5, charge -1; SMILES C[C@H](CCC(=O)[O-])[C@H]1CC[C@H]2[C@@H]3[C@@H](O)[C@H](O)[C@@H]4C[C@H](O)CC[C@]4(C)[C@H]3CC[C@]12C; InChIKey DKPMWHFRUGMUKF-NTPBNISXSA-M; synonyms 5beta-cholanic acid-3alpha,6alpha,7beta-triol; omega-Muricholic acid; omega-muricholic acid; KEGG C17727; MetaCyc CPD-25883
Idanpramine (cpd17828): formula C24H30N3O4, charge 1; SMILES COc1ccc(C2(c3ccc(OC)cc3)NC(=O)N(CC[NH+]3CCCCC3)C2=O)cc1; InChIKey HVYGXNYMNHSBGD-UHFFFAOYSA-O; KEGG C17728
Nicofetamide (cpd17829): formula C20H18N2O, charge 0; SMILES O=C(NC(Cc1ccccc1)c1ccccc1)c1cccnc1; InChIKey DWODOIKZDGJOPQ-UHFFFAOYSA-N; synonyms N-(1,2-Diphenylethyl)nicotinamide; KEGG C17729
Piperidione (cpd17830): formula C9H15NO2, charge 0; SMILES CCC1(CC)C(=O)CCNC1=O; InChIKey RGEVWUKXWFOAID-UHFFFAOYSA-N; synonyms 3,3-Diethyl-2,4-dioxopiperidine; KEGG C17730
Sodium folinate (cpd17831): formula C20H21N7NaO7, charge -1; SMILES Nc1nc2c(c(=O)[nH]1)N(C=O)C(CNc1ccc(C(=O)N[C@@H](CCC(=O)[O-])C(=O)[O-])cc1)CN2.[Na+]; InChIKey UDDUKFYJPZYIPC-ZEDZUCNESA-L; KEGG C17731
Magnesium peroxide (cpd17832): formula H2MgO2, charge 2; SMILES OO.[Mg+2]; InChIKey BRQSHRVUMGSDOM-UHFFFAOYSA-N; KEGG C17732
Acetoxolone (cpd17834): formula C32H47O5, charge -1; SMILES CC(=O)O[C@H]1CC[C@]2(C)[C@H]3C(=O)C=C4[C@@H]5C[C@@](C)(C(=O)[O-])CC[C@]5(C)CC[C@@]4(C)[C@]3(C)CC[C@H]2C1(C)C; InChIKey FTQDJVZNPJRVPG-XWEVEMRCSA-M; synonyms Acetylglycyrrhetinic acid; KEGG C17734
3-Methoxytyramine-betaxanthin (cpd17851): formula C18H20N2O6, charge 0; SMILES COc1cc(CC/[NH+]=C\C=C2\C=C(C(=O)[O-])[NH2+][C@H](C(=O)[O-])C2)ccc1O; InChIKey SBHOSQZNRDXQAX-WSESCXGKSA-N; synonyms 3-methoxytyramine betaxanthin; betaxanthin; KEGG C17754; MetaCyc CPD-8757; reaction: 3-Methoxytyramine + Betalamic acid <=> H2O + 3-Methoxytyramine-betaxanthin (rxn15811)
4,5-seco-Dopa (cpd17855): formula C9H11NO6, charge 0; reaction: O2 + L-Dopa <=> 4,5-seco-Dopa (rxn14235)
Glabric acid (cpd17857): formula C30H45O5, charge -1; SMILES CC1(C)[C@@H](O)CC[C@]2(C)[C@H]3C(=O)C=C4[C@@H]5C[C@](C)(C(=O)[O-])[C@H](O)C[C@]5(C)CC[C@@]4(C)[C@]3(C)CC[C@@H]12; InChIKey HFTWTHSIMCSLFQ-CMLLUXCUSA-M; KEGG C17764
Licoricone (cpd17858): formula C22H21O6, charge -1; SMILES COc1cc(O)c(-c2coc3cc([O-])ccc3c2=O)c(OC)c1CC=C(C)C; InChIKey GGWMNTNDTRKETA-UHFFFAOYSA-M; KEGG C17765
Sarcostin (cpd17859): formula C21H34O6, charge 0; SMILES C[C@H](O)[C@]1(O)CC[C@@]2(O)[C@]1(C)[C@H](O)C[C@@H]1[C@@]3(C)CC[C@H](O)CC3=CC[C@]12O; InChIKey WIOBOUWMWWLZKG-QBZJCNLTSA-N; KEGG C17770
Griffonin (cpd17860): formula C14H19NO8, charge 0; SMILES N#C/C=C1/C=C[C@@H](O)[C@H](O)[C@H]1O[C@@H]1O[C@H](CO)[C@@H](O)[C@H](O)[C@H]1O; InChIKey WIIDBJNWXCWLKF-VVAXPEBGSA-N; synonyms Lithospermoside; KEGG C17771
Gambiriin A1 (cpd17861): formula C30H28O12, charge 0; SMILES Oc1cc(O)c(C[C@H](O)[C@H](c2ccc(O)c(O)c2)c2c(O)cc(O)c3c2O[C@H](c2ccc(O)c(O)c2)[C@@H](O)C3)c(O)c1; InChIKey AAOPKIFUFWCDQZ-KEQINOFFSA-N; KEGG C17772
Gambiriin A2 (cpd17862): formula C30H28O12, charge 0; SMILES Oc1cc(O)c(C[C@H](O)[C@H](c2ccc(O)c(O)c2)c2c(O)cc(O)c3c2O[C@@H](c2ccc(O)c(O)c2)[C@@H](O)C3)c(O)c1; InChIKey AAOPKIFUFWCDQZ-CXXWFMJBSA-N; KEGG C17773
Gambiriin A3 (cpd17863): formula C30H28O12, charge 0; SMILES Oc1cc(O)c(C[C@H](O)[C@H](c2ccc(O)c(O)c2)c2c(O)cc3c(c2O)C[C@H](O)[C@@H](c2ccc(O)c(O)c2)O3)c(O)c1; InChIKey MIFNNWIZHGVHPR-BKVCSMAQSA-N; KEGG C17774
Gambiriin B1 (cpd17864): formula C30H26O11, charge 0; SMILES Oc1cc(O)c(C[C@@H]2Oc3cc(O)c4c(c3[C@H]2c2ccc(O)c(O)c2)O[C@H](c2ccc(O)c(O)c2)[C@@H](O)C4)c(O)c1; InChIKey HLOYODWMNGTCGH-SEGPTPNXSA-N; KEGG C17775
Gambiriin B2 (cpd17865): formula C30H26O11, charge 0; SMILES Oc1cc(O)c(C[C@@H]2Oc3cc(O)c4c(c3[C@H]2c2ccc(O)c(O)c2)O[C@@H](c2ccc(O)c(O)c2)[C@@H](O)C4)c(O)c1; InChIKey HLOYODWMNGTCGH-JVGXHWGJSA-N; KEGG C17776
Gambiriin B3 (cpd17866): formula C30H26O11, charge 0; SMILES Oc1cc(O)c(C[C@H]2Oc3cc4c(c(O)c3[C@H]2c2ccc(O)c(O)c2)C[C@H](O)[C@@H](c2ccc(O)c(O)c2)O4)c(O)c1; InChIKey FFCVTFZKQFEUKL-YJRUHBOJSA-N; KEGG C17777
Aloin B (cpd17867): formula C21H22O9, charge 0; SMILES O=C1c2c(O)cccc2[C@@H]([C@@H]2O[C@H](CO)[C@@H](O)[C@H](O)[C@H]2O)c2cc(CO)cc(O)c21; InChIKey AFHJQYHRLPMKHU-WEZNYRQKSA-N; synonyms Isobarbaloin; KEGG C17778
Aloinoside A (cpd17868): formula C27H32O13, charge 0; SMILES C[C@@H]1O[C@@H](OCc2cc(O)c3c(c2)[C@@H]([C@@H]2O[C@H](CO)[C@@H](O)[C@H](O)[C@H]2O)c2cccc(O)c2C3=O)[C@H](O)[C@H](O)[C@H]1O; InChIKey BUPDVJFRVYWYEV-PIVIZACJSA-N; KEGG C17779
Aloinoside B (cpd17869): formula C27H32O13, charge 0; SMILES C[C@@H]1O[C@@H](OCc2cc(O)c3c(c2)[C@H]([C@@H]2O[C@H](CO)[C@@H](O)[C@H](O)[C@H]2O)c2cccc(O)c2C3=O)[C@H](O)[C@H](O)[C@H]1O; InChIKey BUPDVJFRVYWYEV-SGAFVUFDSA-N; KEGG C17780
2''-o-p-Coumaroylaloesin (cpd17870): formula C28H27O11, charge -1; SMILES CC(=O)Cc1cc(=O)c2c(C)cc([O-])c([C@@H]3O[C@H](CO)[C@@H](O)[C@H](O)[C@H]3OC(=O)/C=C/c3ccc(O)cc3)c2o1; InChIKey QACRJXSXSVUOFZ-HINKZNOMSA-M; KEGG C17781
3,5-Dimethoxyallylbenzene (cpd17871): formula C11H14O2, charge 0; SMILES C=CCc1cc(OC)cc(OC)c1; InChIKey NOYCNNBWHOVQFR-UHFFFAOYSA-N; KEGG C17782
Capillanol (cpd17872): formula C12H14O, charge 0; SMILES CC(O)CC#CCc1ccccc1; InChIKey WWNYBNQWIHBNIE-UHFFFAOYSA-N; KEGG C17783
4'-Methylcapillarisin (cpd17873): formula C17H13O6, charge -1; SMILES COc1ccc(-c2cc(=O)c3c(O)c(OC)c([O-])cc3o2)cc1; InChIKey GPQLHGCIAUEJQK-UHFFFAOYSA-M; synonyms 4H-1-benzopyran-4-one, 5,7-dihydroxy-6-methoxy-2-(4-methoxyphenyl)-; 5,7-Dihydroxy-4',6-dimethoxyflavone; 5,7-dihydroxy-4',6-dimethoxyflavone; 6,4'-dimethoxyscutellarein; 6-methoxy-4'-methylapigenin; 6-methoxyacacetin; flavone, 5,7-dihydroxy-4',6-dimethoxy-; hortensin; KEGG C17784; MetaCyc CPD-15478
6-Demethoxycapillarisin (cpd17875): formula C15H9O6, charge -1; SMILES O=c1cc(Oc2ccc(O)cc2)oc2cc([O-])cc(O)c12; InChIKey UBSCDKPKWHYZNX-UHFFFAOYSA-M; KEGG C17786
Arcapillin (cpd17876): formula C18H15O8, charge -1; SMILES COc1cc(-c2cc(=O)c3c([O-])c(OC)c(OC)cc3o2)c(O)cc1O; InChIKey IZWKTABKAJGBFW-UHFFFAOYSA-M; KEGG C17787
Capillartemisin A (cpd17878): formula C19H23O4, charge -1; SMILES CC(C)=CCc1cc(/C=C/C(=O)[O-])cc(C/C=C(\C)CO)c1O; InChIKey HEFPIIHDRLNTDN-JBFPSKHUSA-M; KEGG C17789
Dehydrocorydaline (cpd17879): formula C22H24NO4, charge 1; SMILES COc1cc2c(cc1OC)-c1c(C)c3ccc(OC)c(OC)c3c[n+]1CC2; InChIKey RFKQJTRWODZPHF-UHFFFAOYSA-N; KEGG C17790
Capillartemisin B (cpd17880): formula C19H23O4, charge -1; SMILES CC(C)=CCc1cc(/C=C/C(=O)[O-])cc(C/C=C(/C)CO)c1O; InChIKey HEFPIIHDRLNTDN-ZCVOOGJLSA-M; KEGG C17795
Norcapillene (cpd17881): formula C11H8, charge 0; SMILES CC#CC#Cc1ccccc1; InChIKey ACPMYIIORVILBG-UHFFFAOYSA-N; KEGG C17796
Dimethyl suberate (cpd17882): formula C10H18O4, charge 0; SMILES COC(=O)CCCCCCC(=O)OC; InChIKey LNLCRJXCNQABMV-UHFFFAOYSA-N; synonyms Octanedioic acid dimethyl; KEGG C17803
Clemaphenol A (cpd17883): formula C20H22O6, charge 0; SMILES COc1ccc([C@H]2OC[C@H]3[C@@H]2CO[C@@H]3c2ccc(OC)c(O)c2)cc1O; InChIKey VRHZMFGDDGFRLP-AFHBHXEDSA-N; KEGG C17808
Polygonimitin B (cpd17884): formula C21H21O9, charge -1; SMILES Cc1cc2oc3cc([O-])cc(O[C@@H]4O[C@H](CO)[C@@H](O)[C@H](O)[C@H]4O)c3c(=O)c2cc1C; InChIKey WMAOOSUVFZELAH-CMWLGVBASA-M; KEGG C17809
Citreorosein (cpd17885): formula C15H10O6, charge 0; SMILES O=C1c2cc(O)cc(O)c2C(=O)c2c(O)cc(CO)cc21; InChIKey YQHZABGPIPECSQ-UHFFFAOYSA-N; synonyms omega-Hydroxyemodin; KEGG C17810
Questinol (cpd17886): formula C16H12O6, charge 0; SMILES COc1cc(O)cc2c1C(=O)c1c(O)cc(CO)cc1C2=O; InChIKey SNBGJGNOQURXCI-UHFFFAOYSA-N; synonyms 1,6-Dihydroxy-3-(hydroxymethyl)-8-methoxy-9,10-anthracenedione; KEGG C17811
Lappaol D (cpd17887): formula C31H36O10, charge 0; SMILES COc1cc(C(O)C(CO)c2cc(CC3C(=O)OCC3Cc3ccc(OC)c(OC)c3)cc(OC)c2O)ccc1O; InChIKey HDTODGZKAUQBPM-UHFFFAOYSA-N; KEGG C17812
gamma-Asarone (cpd17888): formula C12H16O3, charge 0; SMILES C=CCc1cc(OC)c(OC)cc1OC; InChIKey AUNAUZZQBAIQFJ-UHFFFAOYSA-N; synonyms 2,4,5-Trimethoxy-1-allylbenzene; KEGG C17821
3,4,5-Trimethoxytoluene (cpd17889): formula C10H14O3, charge 0; SMILES COc1cc(C)cc(OC)c1OC; InChIKey KCIZTNZGSBSSRM-UHFFFAOYSA-N; KEGG C17822
2,4,5-Trimethoxytoluene (cpd17890): formula C10H14O3, charge 0; SMILES COc1cc(OC)c(OC)cc1C; InChIKey UUJBBNSZJILFNT-UHFFFAOYSA-N; KEGG C17823
(+/-)-Asarinol A (cpd17891): formula C10H14O2, charge 0; SMILES CC1=C[C@@H](O)[C@H]2[C@@H](C1=O)C2(C)C; InChIKey GVTFSJLFFJEHAD-CSMHCCOUSA-N; KEGG C17824
(+/-)-Asarinol B (cpd17892): formula C10H14O3, charge 0; SMILES CC1(C)[C@H]2[C@@H]3O[C@@H]3[C@](C)(O)C(=O)[C@H]21; InChIKey SCGLOUANVXWSOO-OKTXDSFISA-N; KEGG C17825
Hexahydrocurcumin (cpd17893): formula C21H26O6, charge 0; SMILES COc1cc(CCC(=O)CC(O)CCc2ccc(O)c(OC)c2)ccc1O; InChIKey RSAHICAPUYTWHW-UHFFFAOYSA-N; KEGG C17826
Hydroxy-gamma-sanshool (cpd17894): formula C18H27NO2, charge 0; SMILES C/C=C/C=C/C=C\CC/C=C/C=C/C(=O)NCC(C)(C)O; InChIKey CRPPMKFSMRODIQ-JDXPBYPHSA-N; KEGG C17827
Dehydrozingerone (cpd17895): formula C11H12O3, charge 0; SMILES COc1cc(/C=C/C(C)=O)ccc1O; InChIKey AFWKBSMFXWNGRE-ONEGZZNKSA-N; KEGG C17840
Norvisnagin (cpd17896): formula C12H7O4, charge -1; SMILES Cc1cc(=O)c2c([O-])c3ccoc3cc2o1; InChIKey XNJXARQRJIOYLC-UHFFFAOYSA-M; KEGG C17843
Sinactine (cpd17897): formula C20H21NO4, charge 0; SMILES COc1cc2c(cc1OC)C1Cc3ccc4c(c3CN1CC2)OCO4; InChIKey UWEHVAXMSWXKRW-UHFFFAOYSA-N; KEGG C17898
Isosinomenine (cpd17898): formula C19H24NO4, charge 1; SMILES COC1=C[C@@]23CC[NH+](C)[C@@H](Cc4ccc(OC)c(O)c42)[C@H]3CC1=O; InChIKey OWDQPILTDJLGCN-QHRIQVFBSA-O; KEGG C17899
Menisdaurilide (cpd17899): formula C8H8O3, charge 0; SMILES O=C1C=C2C=C[C@@H](O)C[C@H]2O1; InChIKey RAXNUTINVDSFEU-RNFRBKRXSA-N; KEGG C17900
(+)-N-methylpseudoephedrine (cpd17900): formula C11H18NO, charge 1; SMILES C[C@@H]([C@@H](O)c1ccccc1)[NH+](C)C; InChIKey FMCGSUUBYTWNDP-GXSJLCMTSA-O; synonyms (+)-(1S,2S)-N-methylpseudoephedrine; KEGG C17903; MetaCyc CPD-23425; reaction: S-Adenosyl-homocysteine + H+ + (+)-N-methylpseudoephedrine => S-Adenosyl-L-methionine + (+)-Pseudoephedrine (rxn58008)
Isozaluzanin C (cpd17901): formula C15H18O3, charge 0; SMILES C=C1[C@@H]2[C@H]3OC(=O)C(=C)[C@@H]3CCC(=C)[C@@H]2C[C@H]1O; InChIKey XFVLNEYIZGZDHP-HPCHECBXSA-N; KEGG C17912
Isodehydrocostus lactone (cpd17902): formula C15H18O2, charge 0; SMILES C=C1C(=O)O[C@@H]2[C@H]3C(C)=CC[C@H]3C(=C)CC[C@@H]12; InChIKey HOKNRQOXIXGZDY-XUXIUFHCSA-N; KEGG C17913
Coixinden A (cpd17905): formula C11H10O3, charge 0; SMILES COC1=CC(=O)c2ccc(OC)cc21; InChIKey XYQHDIQOTJVFDF-UHFFFAOYSA-N; KEGG C17916
Coixinden B (cpd17906): formula C13H14O4, charge 0; SMILES COC1=CC(O)(C(C)=O)c2ccc(OC)cc21; InChIKey BIUULCNWWFDCPG-UHFFFAOYSA-N; KEGG C17917